caiap (ZFIN:ZDB-GENE-041014-19)
GO-CAM causal activity model. Organism: Danio rerio.

Annotated activities:
- caiap acts causally upstream of or within innate immune response [genetic interaction: PMID 29123523]